lipoamidase
Rhea reaction RHEA:76519

Enzyme classification: EC 3.5.1.138, lipoamidase
Equation: N(6)-[(R)-lipoyl]-L-lysyl-[lipoyl-carrier protein] + H2O = L-lysyl-[lipoyl-carrier protein] + (R)-lipoate
Left side:
- N(6)-[(R)-lipoyl]-L-lysyl-[lipoyl-carrier protein]: GENERIC:10502; reactive part N(6)-[(R)-lipoyl]-L-lysine residue (CHEBI:83099)
- H2O [water]: CHEBI:15377; formula H2O, charge 0; SMILES O
Right side:
- L-lysyl-[lipoyl-carrier protein]: GENERIC:10500; reactive part L-lysine residue (CHEBI:29969)
- (R)-lipoate: CHEBI:83088; formula C8H13O2S2, charge -1; SMILES O=C([O-])CCCC[C@@H]1CCSS1
Reaction SMILES (left to right): *N[C@@H](CCCCNC(=O)CCCC[C@@H]1CCSS1)C(*)=O.[H]O[H]>>*N[C@@H](CCCC[NH3+])C(*)=O.O=C([O-])CCCC[C@@H]1CCSS1
Status: approved, chemically balanced.
Gene Ontology function: GO:0061690 lipoamidase activity
Cross-references: EcoCyc RXN-13031; MetaCyc RXN-13031

Enzymes curated in Swiss-Prot (1 proteins, 1 organisms):
- Enterococcus faecalis (Streptococcus faecalis): lpa, Lipoamidase (Q5XVM9; experimental; PMID:14086741, PMID:15528186)

Literature: PMID:19812687, PMID:15528186, PMID:14086741, PMID:13549405
